Data on one enzyme class from the literature (BRENDA) (part 3 of 5)
Reaction: Preferred amino acids around the cleavage site can be denoted BBBBxHx-/-H, in which B denotes Arg or Lys, H denotes a hydrophobic amino acid, and x is any amino acid. The only known protein substrates are mitogen-activated protein (MAP) kinase kinases

Inhibitors (-) (continued):
- N2-[(4-fluoro-3-methylphenyl)sulfonyl]-N-hydroxy-N-2-(4-nitrobenzyl)-D-alaninamide; Bacillus anthracis [Maize 2014]
- Na2SO4; Bacillus anthracis [Lo 2015]
- NaCl; Bacillus anthracis [Lo 2015]
- NaSCN; Bacillus anthracis [Lo 2015]
- neamine (mixed-type, noncompetitive inhibition); Bacillus anthracis [Kuzmic 2006]
- neomycin B; Bacillus anthracis [Dalkas 2008]
- neomycin B (mixed-type, noncompetitive inhibition); Bacillus anthracis [Kuzmic 2006]
- NH4Cl (blocks mitogen-activated protein kinase kinase 3 proteolysis in anthrax lethal toxin-treated macrophages); Bacillus anthracis [Fink 2008]
- R9LF-1; Bacillus anthracis [Kong 2015]
- simvastatin (statins attenuate lethal factor action action. statin treatment maintains macrophage cell viability above 60% of untreated control cells even after 9 h of lethal toxin treatment. Statins decrease mitogen-activated protein kinase cleavage); Bacillus anthracis [deCathelineau 2009]
- Urea; Bacillus anthracis [Lo 2015]
- verapamil (blocks mitogen-activated protein kinase kinase 3 proteolysis in anthrax lethal toxin-treated macrophages); Bacillus anthracis [Fink 2008]

Ki:
- 0.000000042 mM for (2S)-6-[(1R)-N-1-(4-fluorophenyl)propan]aminoamino-2-(4-fluoro-3,5-dimethylbenzyl)-N-hydroxyhexanamide (pH not specified in the publication, temperature not specified in the publication); Bacillus anthracis [Moayeri 2013]
- 0.00000028 mM for (D-R)9WLM-CO-NHOH (in 0.1 M HEPES, pH 7.4 at 37°C); Bacillus anthracis [Li 2011]
- 0.0000003 mM for (D-Arg)9-Trp-Leu-Met-CONHOH (pH and temperature not specified in the publication); Bacillus anthracis [Goldberg 2016]
- 0.00000033 mM for (2S)-6-[N-1-(4-fluorophenyl)propan]amino-2-[(2R)-2-(4-fluorophenyl)-2-methoxyethyl]-N-hydroxyhexanamide (pH not specified in the publication, temperature not specified in the publication); Bacillus anthracis [Moayeri 2013]
- 0.000001 mM for acetyl-GYbetaARRRRRRRRVLR-hydroxamate; Bacillus anthracis [Dalkas 2008]
- 0.000001 mM for MKARRKKVYP-NHOH; Bacillus anthracis [Dalkas 2008]
- 0.00000145 mM for (D-R)9VLR-CO-NHOH (in 0.1 M HEPES, pH 7.4 at 37°C); Bacillus anthracis [Li 2011]
- 0.000007 mM for neomycin B; Bacillus anthracis [Dalkas 2008]
- 0.00000732 mM for (D-R)9LPY-CO-NHOH (in 0.1 M HEPES, pH 7.4 at 37°C); Bacillus anthracis [Li 2011]
- 0.000032 mM for [(5Z)-5-([5-[2-chloro-5-(trifluoromethyl)phenyl]furan-2-yl]methylidene)-4-oxo-2-thioxo-1,3-thiazolidin-3-yl]acetic acid; Bacillus anthracis [Dalkas 2008]
- 0.00028 mM for neomycin B (in 20 mM HEPES, pH 7.4, at 25°C); Bacillus anthracis [Kuzmic 2006]
- 0.0008 mM for 5-chloro-2-[5-[(E)-(1,5-dioxo-6,7,8,9-tetrahydro-5H-[1]benzothieno[3,2-e][1,3]thiazolo[3,2-a]pyrimidin-2(1H)-ylidene)methyl]furan-2-yl]benzoic acid; Bacillus anthracis [Schepetkin 2006]
- 0.0009 mM for 2-chloro-5-[(4Z)-3-methyl-4-[[4-(1-methylethyl)phenyl]methylidene]-5-oxo-4,5-dihydro-1H-pyrazol-1-yl]benzoic acid; Bacillus anthracis [Schepetkin 2006, Dalkas 2008]
- 0.0009 mM for 4-[[(4-chlorophenyl)carbamoyl]amino]-N-(5-ethyl-1,3,4-thiadiazol-2-yl)benzenesulfonamide; Bacillus anthracis [Schepetkin 2006, Dalkas 2008]
- 0.0009 mM for [4-(2,5-dimethyl-1H-pyrrol-1-yl)phenyl]acetic acid; Bacillus anthracis [Schepetkin 2006]
- 0.001 mM for N-[3-(1,3-benzothiazol-2-yl)thiophen-2-yl]-4'-methoxy[1,1'-biphenyl]-4-sulfonamide (pH and temperature not specified in the publication); Bacillus anthracis [Goldberg 2016]
- 0.0011 mM for (4E)-4-[(2,4-dihydroxyphenyl)methylidene]-1,2,5-thiadiazolidin-3-one; Bacillus anthracis [Dalkas 2008]
- 0.0011 mM for (5Z)-5-[(2,4-dihydroxyphenyl)methylidene]-2-thioxoimidazolidin-4-one; Bacillus anthracis [Schepetkin 2006]
- 0.0011 mM for 5-chloro-2-[5-[(E)-(1,5-dioxo-6,7,8,9-tetrahydro-5H-[1]benzothieno[3,2-e][1,3]thiazolo[3,2-a]pyrimidin-2(1H)-ylidene)methyl]furan-2-yl]benzoic acid; Bacillus anthracis [Dalkas 2008]
- 0.0015 mM for 4-(2,5-dimethyl-1H-pyrrol-1-yl)-2-hydroxybenzoic acid; Bacillus anthracis [Schepetkin 2006, Dalkas 2008]
- 0.0016 mM for 5-bromo-2-(5-[(Z)-[1-(3-carboxyphenyl)-5-oxo-3-(trifluoromethyl)-1,5-dihydro-4H-pyrazol-4-ylidene]methyl]furan-2-yl)benzoic acid; Bacillus anthracis [Schepetkin 2006]
- 0.0016 mM for 5-bromo-2-(5-[(Z)-[1-(3-carboxyphenyl)-5-oxo-3-(trifluoromethyl)-1,5-dihydro-4H-pyrazol-4-ylidene]methyl]uran-2-yl)benzoic acid; Bacillus anthracis [Dalkas 2008]
- 0.0016 mM for [[4-(2,5-dimethyl-1H-pyrrol-1-yl)phenyl]sulfanyl]acetic acid; Bacillus anthracis [Schepetkin 2006]
- 0.0017 mM for (9E)-N-[2-(3,4,5-trihydroxyphenyl)ethyl]octadec-9-enamide; Bacillus anthracis [Gaddis 2007]
- 0.0018 mM for 8-[(E)-[[4-(2,3-dihydro-1,3-thiazol-2-ylsulfamoyl)phenyl]imino]methyl]-4H-1,3-benzodioxine-6-carboxylic acid; Bacillus anthracis [Schepetkin 2006, Dalkas 2008]
- 0.002 mM for GM6001; Bacillus anthracis [Dalkas 2008]
- 0.0021 mM for 2-chloro-5-[(4Z)-4-[[5-(4-chlorophenyl)furan-2-yl]methylidene]-3-methyl-5-oxo-4,5-dihydro-1H-pyrazol-1-yl]benzoic acid; Bacillus anthracis [Schepetkin 2006]
- 0.0022 mM for (9Z)-N-(3,4-dihydroxybenzyl)octadec-9-enamide; Bacillus anthracis [Gaddis 2008]
- 0.0024 mM for 2-chloro-4-(5-[(Z)-[(3-cyano-4,5,6,7-tetrahydro-1-benzothiophen-2-yl)imino]methyl]furan-2-yl)benzoic acid; Bacillus anthracis [Schepetkin 2006]
- 0.0024 mM for 3,3'-methanediylbis(6-hydroxybenzoic acid); Bacillus anthracis [Schepetkin 2006, Dalkas 2008]
- 0.0024 mM for 5-(4-carboxy-3-chlorophenyl)-2-[(Z)-[(3-cyano-4,5,6,7-tetrahydro-1-benzothiophen-2-yl)imino]methyl]furan-3-carboxylic acid; Bacillus anthracis [Dalkas 2008]
- 0.0025 mM for 2-chloro-4-[[(4Z)-4-[[4-(methylsulfanyl)phenyl]methylidene]-5-oxo-2-phenyl-4,5-dihydro-1H-imidazol-1-yl]sulfamoyl]benzoic acid; Bacillus anthracis [Schepetkin 2006]
- 0.0027 mM for (1E,6E)-4-(1,3-dithian-2-ylidene)-1,7-difuran-2-ylhepta-1,6-diene-3,5-dione; Bacillus anthracis [Dalkas 2008]
- 0.0027 mM for (1Z,6E)-4-(1,3-dithian-2-ylidene)-1,7-difuran-2-ylhepta-1,6-diene-3,5-dione; Bacillus anthracis [Schepetkin 2006]
- 0.0029 mM for 2-[[(2-amino-2-carboxyethyl)sulfanyl]methyl]-5-phenylfuran-3-carboxylic acid; Bacillus anthracis [Schepetkin 2006, Dalkas 2008]
- 0.003 mM for (9Z)-N-[2-(3,4-dihydroxyphenyl)ethyl]octadec-9-enamide; Bacillus anthracis [Gaddis 2008]
- 0.003 mM for N-oleoyldopamine; Bacillus anthracis [Gaddis 2007]
- 0.0031 mM for 2-hydroxy-5-(5-[(Z)-[2-imino-4-oxo-3-(1,3-thiazol-2-yl)-1,3-thiazolidin-5-ylidene]methyl]furan-2-yl)benzoic acid; Bacillus anthracis [Schepetkin 2006]
- 0.0031 mM for 2-hydroxy-5-[5-[(Z)-[2-imino-3-[imino(methylsulfanyl)methyl]-4-oxo-1,3-thiazolidin-5-ylidene]methyl]furan-2-yl]benzoic acid; Bacillus anthracis [Dalkas 2008]
- 0.0033 mM for 3-[(5E)-5-[(3-bromo-4-methoxyphenyl)methylidene]-4-oxo-2-thioxo-1,3-thiazolidin-3-yl]propanoic acid; Bacillus anthracis [Schepetkin 2006]
- 0.0033 mM for 3-[(5Z)-5-[(3-bromo-4-methoxyphenyl)methylidene]-4-oxo-2-thioxo-1,3-thiazolidin-3-yl]propanoic acid; Bacillus anthracis [Dalkas 2008]
- 0.0036 mM for 2-chloro-5-[[(4Z)-4-[[4-(methylsulfanyl)phenyl]methylidene]-5-oxo-2-phenylimidazolidin-1-yl]sulfamoyl]benzoic acid; Bacillus anthracis [Dalkas 2008]
- 0.0042 mM for (5E)-5-(1,3-benzothiazol-2-ylimino)-1-(4-sulfophenyl)-4,5-dihydro-1H-pyrazole-3-carboxylic acid; Bacillus anthracis [Schepetkin 2006, Dalkas 2008]
- 0.0054 mM for 3-(5-[(Z)-[1-(3-chlorophenyl)-3,5-dioxopyrazolidin-4-ylidene]methyl]furan-2-yl)benzoic acid; Bacillus anthracis [Dalkas 2008]
- 0.0054 mM for 4-[5-[(E)-(5-cyano-2-hydroxy-4-methyl-6-oxopyridin-3(6H)-ylidene)methyl]furan-2-yl]benzenesulfonamide; Bacillus anthracis [Schepetkin 2006]
- 0.0056 mM for 2-chloro-5-(2,5-dimethyl-1H-pyrrol-1-yl)benzoic acid; Bacillus anthracis [Schepetkin 2006]
- 0.0062 mM for N-hydroxy-4-[[(9Z)-octadec-9-enoylamino]methyl]benzamide; Bacillus anthracis [Gaddis 2008]
- 0.0072 mM for 3-(5-[(Z)-[1-(3-chlorophenyl)-3,5-dioxopyrazolidin-4-ylidene]methyl]furan-2-yl)benzoic acid; Bacillus anthracis [Schepetkin 2006, Dalkas 2008]
- 0.0092 mM for 4-methyl-N-[(1R)-1-[5-(naphthalen-1-yl)-2-(prop-2-en-1-yl)tetrahydrofuran-3-yl]ethyl]benzenesulfonamide (pH and temperature not specified in the publication); Bacillus anthracis [Goldberg 2016]
- 0.0107 mM for 2-chloro-5-[(4Z)-4-[[5-(4-chlorophenyl)furan-2-yl]methylidene]-3-methyl-5-oxo-4,5-dihydro-1H-pyrazol-1-yl]benzoic acid; Bacillus anthracis [Dalkas 2008]
- 0.011 mM for 2-thiolacetyl-YPM-amide; Bacillus anthracis [Dalkas 2008]
- 0.013 mM for neamine (in 20 mM HEPES, pH 7.4, at 25°C); Bacillus anthracis [Kuzmic 2006]
- 0.036 mM for AcG-Y-betaA-R-R-R-A-R-R-R-R-V-L-R-4-nitroanilide; Bacillus anthracis [Tonello 2003]
- 0.06 mM for N-hydroxy-4-[2-[(9E)-octadec-9-enoylamino]ethyl]benzamide; Bacillus anthracis [Gaddis 2007]
- 0.17 mM for AcR-R-R-R-V-L-R-4-methylcoumarin-7-amide; Bacillus anthracis [Tonello 2003]
- 0.19 mM for AcR-R-R-R-V-L-R-4-nitroanilide; Bacillus anthracis [Tonello 2003]
- 0.6 mM for AcM-L-A-R-R-R-P-V-L-P-4-nitroanilide; Bacillus anthracis [Tonello 2003]
- 1050 mM for Urea (at pH 7.4 and 25°C); Bacillus anthracis [Lo 2015]
- 140 mM for guanidine hydrochloride (at pH 7.4 and 25°C); Bacillus anthracis [Lo 2015]
- 140 mM for guanidine isothiocyanate (at pH 7.4 and 25°C); Bacillus anthracis [Lo 2015]
- 150 mM for NaCl (at pH 7.4 and 25°C); Bacillus anthracis [Lo 2015]
- 150 mM for NaSCN (at pH 7.4 and 25°C); Bacillus anthracis [Lo 2015]
- 2-5 mM for MgSO4 (at pH 7.4 and 25°C); Bacillus anthracis [Lo 2015]
- 50 mM for Na2SO4 (at pH 7.4 and 25°C); Bacillus anthracis [Lo 2015]

IC50:
- 0.0001 mM for (2R)-2-[(4-fluoro-3-methylbenzene-1-sulfonyl)amino]-N-hydroxy-2-(oxan-4-yl)acetamide (pH and temperature not specified in the publication); Bacillus anthracis [Maize 2015]
- 0.000265 mM for [(5Z)-5-[[5-(3,4-dichlorophenyl)furan-2-yl]methylidene]-4-oxo-2-thioxo-1,3-thiazolidin-3-yl]acetic acid; Bacillus anthracis [Dalkas 2008]
- 0.000298 mM for [(5Z)-5-[[5-(3-chloro-4-methoxyphenyl)furan-2-yl]methylidene]-4-oxo-2-thioxo-1,3-thiazolidin-3-yl]acetic acid; Bacillus anthracis [Dalkas 2008]
- 0.0003 mM for 6-S-(8-aminooctyl)-6-thio-beta-D-cyclodextin; Bacillus anthracis [Moayeri 2008]
- 0.0005 mM for 6-S-[3-(aminomethyl)benzyl]-6-thio-beta-D-cyclodextrin; Bacillus anthracis [Moayeri 2008]
- 0.0005 mM for [(5Z)-5-[[5-(4-chloro-2-nitrophenyl)furan-2-yl]methylidene]-4-oxo-2-thioxo-1,3-thiazolidin-3-yl]acetic acid; Bacillus anthracis [Dalkas 2008]
- 0.0005 mM for N,N'''-[(1S,2R,3S,4S,6S)-6-[(6-amino-2-carbamimidamido-2,6-dideoxy-a-D-glucopyranosyl)oxy]-3,4-dihydroxycyclohexane-1,2-diyl]diguanidine; Bacillus anthracis [Dalkas 2008]
- 0.0006 mM for N,N'''-[4-[(1R,2S,4R,5R)-2,4-dicarbamimidamido-5-hydroxycyclohexyl]benzene-1,3-diyl]diguanidine; Bacillus anthracis [Dalkas 2008]
- 0.00065 mM for N,N''',N'''''',N'''''''''-[[(1R,3S,4S,6R)-4,6-dicarbamimidamidocyclohexane-1,3-diyl]bis(oxybenzene-1,2,4-triyl)]tetraguanidine; Bacillus anthracis [Dalkas 2008]
- 0.0007 mM for 1-[(1S,2R,3S,4S,6S)-2-amino-6-[(6-amino-2,6-dideoxy-a-D-arabino-hexopyranosyl)oxy]-3,4-dihydroxycyclohexyl]guanidine; Bacillus anthracis [Dalkas 2008]
- 0.0007 mM for 6-S-[4-(aminomethyl)benzyl]-6-thio-beta-D-cyclodextrin; Bacillus anthracis [Moayeri 2008]
- 0.0007 mM for N,N'''-[(1R,3S,4R,5R,6S)-4-[(2,6-dicarbamimidamido-2,6-dideoxy-a-D-glucopyranosyl)oxy]-5,6-dihydroxycyclohexane-1,3-diyl]diguanidine; Bacillus anthracis [Dalkas 2008]
- 0.0008 mM for 3-[(5Z)-5-[[5-(4-chlorophenyl)furan-2-yl]methylidene]-4-oxo-2-thioxo-1,3-thiazolidin-3-yl]propanoic acid; Bacillus anthracis [Dalkas 2008]
- 0.0008 mM for 5-chloro-2-[5-[(E)-(1,5-dioxo-6,7,8,9-tetrahydro-5H-[1]benzothieno[3,2-e][1,3]thiazolo[3,2-a]pyrimidin-2(1H)-ylidene)methyl]furan-2-yl]benzoic acid; Bacillus anthracis [Schepetkin 2006, Dalkas 2008]
- 0.00085 mM for [(5Z)-5-[[5-(4-bromophenyl)furan-2-yl]methylidene]-4-oxo-2-thioxo-1,3-thiazolidin-3-yl]acetic acid; Bacillus anthracis [Dalkas 2008]
- 0.0009 mM for [(5Z)-5-[[5-(4-chlorophenyl)furan-2-yl]methylidene]-4-oxo-2-thioxo-1,3-thiazolidin-3-yl]acetic acid; Bacillus anthracis [Dalkas 2008]
- 0.0015 mM for N-(4-amino-2-methylquinolin-6-yl)-3-(2-methoxyphenyl)propanamide (pH and temperature not specified in the publication); Bacillus anthracis [Goldberg 2016]
- 0.0017 mM for 5-bromo-2-(5-[(Z)-[1-(3-carboxyphenyl)-5-oxo-3-(trifluoromethyl)-1,5-dihydro-4H-pyrazol-4-ylidene]methyl]furan-2-yl)benzoic acid; Bacillus anthracis [Schepetkin 2006]
- 0.0017 mM for 5-bromo-2-(5-[(Z)-[1-(3-carboxyphenyl)-5-oxo-3-(trifluoromethyl)-1,5-dihydro-4H-pyrazol-4-ylidene]methyl]uran-2-yl)benzoic acid; Bacillus anthracis [Dalkas 2008]
- 0.0021 mM for 2-chloro-5-[(4Z)-4-[[5-(4-chlorophenyl)furan-2-yl]methylidene]-3-methyl-5-oxo-4,5-dihydro-1H-pyrazol-1-yl]benzoic acid; Bacillus anthracis [Dalkas 2008]
- 0.0023 mM for 4-[(5Z)-5-[[5-(4-bromophenyl)furan-2-yl]methylidene]-4-oxo-2-thioxo-1,3-thiazolidin-3-yl]butanoic acid; Bacillus anthracis [Dalkas 2008]
- 0.0025 mM for 2-chloro-5-[[(4Z)-4-[[4-(methylsulfanyl)phenyl]methylidene]-5-oxo-2-phenylimidazolidin-1-yl]sulfamoyl]benzoic acid; Bacillus anthracis [Dalkas 2008]
- 0.0027 mM for 2-chloro-4-[5-[(Z)-(4-oxo-3-prop-2-en-1-yl-2-thioxo-1,3-thiazolidin-5-ylidene)methyl]furan-2-yl]benzoic acid; Bacillus anthracis [Dalkas 2008]
- 0.0027 mM for 3-[(5Z)-5-[[5-(4-nitrophenyl)furan-2-yl]methylidene]-4-oxo-2-thioxo-1,3-thiazolidin-3-yl]propanoic acid; Bacillus anthracis [Dalkas 2008]
- 0.0029 mM for 4-[5-[(Z)-[4-oxo-2-thioxo-3-[3-(trifluoromethyl)phenyl]-1,3-thiazolidin-5-ylidene]methyl]furan-2-yl]benzoic acid; Bacillus anthracis [Dalkas 2008]
- 0.0029 mM for 6-S-(3-aminopropyl)-6-thio-beta-D-cyclodextrin; Bacillus anthracis [Moayeri 2008]
- 0.0029 mM for [[4-(2,5-dimethyl-1H-pyrrol-1-yl)phenyl]sulfanyl]acetic acid; Bacillus anthracis [Schepetkin 2006]
- 0.003 mM for (1E,6E)-4-(1,3-dithian-2-ylidene)-1,7-difuran-2-ylhepta-1,6-diene-3,5-dione; Bacillus anthracis [Dalkas 2008]
- 0.003 mM for (1Z,6E)-4-(1,3-dithian-2-ylidene)-1,7-difuran-2-ylhepta-1,6-diene-3,5-dione; Bacillus anthracis [Schepetkin 2006]
- 0.003 mM for N-(4-amino-2-methylquinolin-6-yl)-4-(quinolin-6-yl)benzamide (pH and temperature not specified in the publication); Bacillus anthracis [Goldberg 2016]
- 0.0031 mM for 3,3'-methanediylbis(6-hydroxybenzoic acid); Bacillus anthracis [Schepetkin 2006, Dalkas 2008]
- 0.0031 mM for [(5Z)-5-[[5-(2-nitrophenyl)furan-2-yl]methylidene]-4-oxo-2-thioxo-1,3-thiazolidin-3-yl]acetic acid; Bacillus anthracis [Dalkas 2008]
- 0.0031 mM for [(5Z)-5-[[5-(3-nitrophenyl)furan-2-yl]methylidene]-4-oxo-2-thioxo-1,3-thiazolidin-3-yl]acetic acid; Bacillus anthracis [Dalkas 2008]
- 0.0034 mM for (4E)-4-[(2,4-dihydroxyphenyl)methylidene]-1,2,5-thiadiazolidin-3-one; Bacillus anthracis [Dalkas 2008]
- 0.0034 mM for (5Z)-5-[(2,4-dihydroxyphenyl)methylidene]-2-thioxoimidazolidin-4-one; Bacillus anthracis [Schepetkin 2006]
- 0.0036 mM for 2-[[(2-amino-2-carboxyethyl)sulfanyl]methyl]-5-phenylfuran-3-carboxylic acid; Bacillus anthracis [Schepetkin 2006, Dalkas 2008]
- 0.0036 mM for 2-chloro-4-[[(4Z)-4-[[4-(methylsulfanyl)phenyl]methylidene]-5-oxo-2-phenyl-4,5-dihydro-1H-imidazol-1-yl]sulfamoyl]benzoic acid; Bacillus anthracis [Schepetkin 2006]
- 0.0039 mM for 4-[[(4-chlorophenyl)carbamoyl]amino]-N-(5-ethyl-1,3,4-thiadiazol-2-yl)benzenesulfonamide; Bacillus anthracis [Schepetkin 2006, Dalkas 2008]
- 0.0041 mM for N,N'''-[(1R,3S,4S,6R)-4-(3-carbamimidamidopyridin-2-yl)-6-hydroxycyclohexane-1,3-diyl]diguanidine; Bacillus anthracis [Dalkas 2008]
- 0.0042 mM for 2-chloro-4-(5-[(Z)-[(3-cyano-4,5,6,7-tetrahydro-1-benzothiophen-2-yl)imino]methyl]furan-2-yl)benzoic acid; Bacillus anthracis [Schepetkin 2006]
- 0.0042 mM for 5-(4-carboxy-3-chlorophenyl)-2-[(Z)-[(3-cyano-4,5,6,7-tetrahydro-1-benzothiophen-2-yl)imino]methyl]furan-3-carboxylic acid; Bacillus anthracis [Dalkas 2008]
- 0.0043 mM for 4-(2,5-dimethyl-1H-pyrrol-1-yl)-2-hydroxybenzoic acid; Bacillus anthracis [Schepetkin 2006, Dalkas 2008]
- 0.0044 mM for 3-[(5E)-5-[(3-bromo-4-methoxyphenyl)methylidene]-4-oxo-2-thioxo-1,3-thiazolidin-3-yl]propanoic acid; Bacillus anthracis [Schepetkin 2006]
- 0.0044 mM for 3-[(5Z)-5-[(3-bromo-4-methoxyphenyl)methylidene]-4-oxo-2-thioxo-1,3-thiazolidin-3-yl]propanoic acid; Bacillus anthracis [Dalkas 2008]
- 0.0048 mM for 2-hydroxy-5-(5-[(Z)-[2-imino-4-oxo-3-(1,3-thiazol-2-yl)-1,3-thiazolidin-5-ylidene]methyl]furan-2-yl)benzoic acid; Bacillus anthracis [Schepetkin 2006]
- 0.0048 mM for 2-hydroxy-5-[5-[(Z)-[2-imino-3-[imino(methylsulfanyl)methyl]-4-oxo-1,3-thiazolidin-5-ylidene]methyl]furan-2-yl]benzoic acid; Bacillus anthracis [Dalkas 2008]
- 0.0048 mM for 4-(5-[(Z)-[3-(4-nitrophenyl)-4-oxo-2-thioxo-1,3-thiazolidin-5-ylidene]methyl]furan-2-yl)benzoic acid; Bacillus anthracis [Dalkas 2008]
- 0.0055 mM for [(5Z)-5-[[5-(4-iodophenyl)furan-2-yl]methylidene]-4-oxo-2-thioxo-1,3-thiazolidin-3-yl]acetic acid; Bacillus anthracis [Dalkas 2008]
- 0.0056 mM for N-2-[4-(aminomethyl)benzyl]-N-2-[(4-fluoro-3-methylphenyl)sulfonyl]-N-hydroxy-D-alaninamide (pH not specified in the publication, temperature not specified in the publication); Bacillus anthracis [Maize 2014]
- 0.006 mM for 4-[5-[(Z)-(3-benzyl-4-oxo-2-thioxo-1,3-thiazolidin-5-ylidene)methyl]furan-2-yl]benzoic acid; Bacillus anthracis [Dalkas 2008]
- 0.0066 mM for N,N'''-[(1R,3S,4S,6R)-4-(5-carbamimidamidopyridin-2-yl)-6-hydroxycyclohexane-1,3-diyl]diguanidine; Bacillus anthracis [Dalkas 2008]
- 0.0068 mM for 2-chloro-5-(2,5-dimethyl-1H-pyrrol-1-yl)benzoic acid; Bacillus anthracis [Schepetkin 2006]
- 0.007 mM for (5Z)-5-[[5-(4-bromo-3-chlorophenyl)furan-2-yl]methylidene]-2-thioxo-1,3-thiazolidin-4-one; Bacillus anthracis [Dalkas 2008]
- 0.0071 mM for (3S)-N-hydroxy-4-methyl-3-([[(2R)-1-(methylamino)-1-oxo-4-phenylbutan-2-yl]amino]methyl)pentanamide (pH 8.0, 37°C); Bacillus anthracis [Chiu 2009]
- 0.0074 mM for (5Z)-5-[[5-(3,4-dichlorophenyl)furan-2-yl]methylidene]-2-thioxo-1,3-thiazolidin-4-one; Bacillus anthracis [Dalkas 2008]
- 0.0076 mM for [4-(2,5-dimethyl-1H-pyrrol-1-yl)phenyl]acetic acid; Bacillus anthracis [Schepetkin 2006]
- 0.0077 mM for (5E)-5-(1,3-benzothiazol-2-ylimino)-1-(4-sulfophenyl)-4,5-dihydro-1H-pyrazole-3-carboxylic acid; Bacillus anthracis [Schepetkin 2006, Dalkas 2008]
- 0.0079 mM for 2-chloro-5-[(4Z)-3-methyl-4-[[4-(1-methylethyl)phenyl]methylidene]-5-oxo-4,5-dihydro-1H-pyrazol-1-yl]benzoic acid; Bacillus anthracis [Schepetkin 2006, Dalkas 2008]
- 0.0083 mM for 3-(5-[(Z)-[1-(3-chlorophenyl)-3,5-dioxopyrazolidin-4-ylidene]methyl]furan-2-yl)benzoic acid; Bacillus anthracis [Dalkas 2008]
- 0.0083 mM for 4-[5-[(E)-(5-cyano-2-hydroxy-4-methyl-6-oxopyridin-3(6H)-ylidene)methyl]furan-2-yl]benzenesulfonamide; Bacillus anthracis [Schepetkin 2006]
- 0.0091 mM for [(5Z)-5-[[5-(3-chloro-4-sulfamoylphenyl)furan-2-yl]methylidene]-4-oxo-2-thioxo-1,3-thiazolidin-3-yl]acetic acid; Bacillus anthracis [Dalkas 2008]
- 0.0093 mM for 8-[(E)-[[4-(2,3-dihydro-1,3-thiazol-2-ylsulfamoyl)phenyl]imino]methyl]-4H-1,3-benzodioxine-6-carboxylic acid; Bacillus anthracis [Schepetkin 2006, Dalkas 2008]
- 0.0099 mM for 2-chloro-4-(5-[(Z)-[4-oxo-3-(pyridin-3-ylmethyl)-2-thioxo-1,3-thiazolidin-5-ylidene]methyl]furan-2-yl)benzoic acid; Bacillus anthracis [Dalkas 2008]
- 0.0102 mM for (2R)-N4-hydroxy-N1-[(2S)-3-(1H-indol-3-yl)-1-(methylamino)-1-oxopropan-2-yl]-2-(2-methylpropyl)butanediamide (pH 8.0, 37°C); Bacillus anthracis [Chiu 2009]
- 0.0105 mM for 3-(5-[(Z)-[1-(3-chlorophenyl)-3,5-dioxopyrazolidin-4-ylidene]methyl]furan-2-yl)benzoic acid; Bacillus anthracis [Schepetkin 2006, Dalkas 2008]
- 0.0107 mM for 2-chloro-5-[(4Z)-4-[[5-(4-chlorophenyl)furan-2-yl]methylidene]-3-methyl-5-oxo-4,5-dihydro-1H-pyrazol-1-yl]benzoic acid; Bacillus anthracis [Schepetkin 2006]
- 0.0107 mM for N,N'''-[(1R,3S)-4-(2,4-dicarbamimidamidonaphthalen-1-yl)-6-hydroxycyclohexane-1,3-diyl]diguanidine; Bacillus anthracis [Dalkas 2008]
- 0.0126 mM for (5Z)-3-(furan-2-ylmethyl)-5-[[5-(4-nitrophenyl)furan-2-yl]methylidene]-2-thioxo-1,3-thiazolidin-4-one; Bacillus anthracis [Dalkas 2008]
- 0.0128 mM for 3-[(5Z)-5-[[5-(2-nitrophenyl)furan-2-yl]methylidene]-4-oxo-2-thioxo-1,3-thiazolidin-3-yl]propanoic acid; Bacillus anthracis [Dalkas 2008]
- 0.013 mM for (9E)-N-[2-(3,4,5-trihydroxyphenyl)ethyl]octadec-9-enamide; Bacillus anthracis [Gaddis 2007]
- 0.0149 mM for (2R)-2-[(4-fluoro-3-methylbenzene-1-sulfonyl)[(4-nitrophenyl)methyl]amino]-N-hydroxypropanamide (pH and temperature not specified in the publication); Bacillus anthracis [Maize 2015]
- 0.0149 mM for N,N'''-[(1R,3S,4R,6R)-4-(4-carbamimidamidophenyl)-6-hydroxycyclohexane-1,3-diyl]diguanidine; Bacillus anthracis [Dalkas 2008]
- 0.0149 mM for N2-[(4-fluoro-3-methylphenyl)sulfonyl]-N-hydroxy-N-2-(4-nitrobenzyl)-D-alaninamide (pH not specified in the publication, temperature not specified in the publication); Bacillus anthracis [Maize 2014]
- 0.015 mM for (9Z)-N-(3,4-dihydroxybenzyl)octadec-9-enamide; Bacillus anthracis [Gaddis 2008]
- 0.015 mM for (9Z)-N-[2-(3,4-dihydroxyphenyl)ethyl]octadec-9-enamide; Bacillus anthracis [Gaddis 2008]
- 0.015 mM for N-oleoyldopamine; Bacillus anthracis [Gaddis 2007]
- 0.0152 mM for N-2-benzyl-N-2-[(4-fluoro-3-methylphenyl)sulfonyl]-N-hydroxy-D-alaninamide (pH not specified in the publication, temperature not specified in the publication); Bacillus anthracis [Maize 2014]
- 0.02 mM for 4-[(5Z)-5-[[5-(3-nitrophenyl)furan-2-yl]methylidene]-4-oxo-2-thioxo-1,3-thiazolidin-3-yl]butanoic acid; Bacillus anthracis [Dalkas 2008]
- 0.0306 mM for N,N'''-[(1R,3S,4R,6R)-4-(2-carbamimidamidophenyl)-6-hydroxycyclohexane-1,3-diyl]diguanidine; Bacillus anthracis [Dalkas 2008]
- 0.0314 mM for N,N'''-[(1R,3S,4R,6R)-4-(4-carbamimidamidonaphthalen-1-yl)-6-hydroxycyclohexane-1,3-diyl]diguanidine; Bacillus anthracis [Dalkas 2008]
- 0.0319 mM for (5Z)-5-[[5-(2-nitrophenyl)furan-2-yl]methylidene]-3-(2-phenylethyl)-2-thioxo-1,3-thiazolidin-4-one; Bacillus anthracis [Dalkas 2008]
- 0.032 mM for N-hydroxy-4-[2-[(9E)-octadec-9-enoylamino]ethyl]benzamide; Bacillus anthracis [Gaddis 2007]
- 0.0377 mM for (5Z)-3-(4-hydroxyphenyl)-5-[[5-(4-nitrophenyl)furan-2-yl]methylidene]-2-thioxo-1,3-thiazolidin-4-one; Bacillus anthracis [Dalkas 2008]
- 0.0383 mM for (5Z)-3-(furan-2-ylmethyl)-5-[[5-(3-nitrophenyl)furan-2-yl]methylidene]-2-thioxo-1,3-thiazolidin-4-one; Bacillus anthracis [Dalkas 2008]
- 0.039 mM for 5-[4-[(E)-2-[(2R,3R,3'R)-3'-(3,5-dihydroxyphenyl)-6'-hydroxy-2,2'-bis(4-hydroxyphenyl)-2,2',3,3'-tetrahydro-3,4'-bi-1-benzofuran-5-yl]ethenyl]-6-hydroxy-2-(3-hydroxyphenyl)-2,3-dihydro-1-benzofuran-3-yl]benzene-1,3-diol (pH and temperature not specified in the publication); Bacillus anthracis [Goldberg 2016]
- 0.042 mM for N-hydroxy-4-[[(9Z)-octadec-9-enoylamino]methyl]benzamide; Bacillus anthracis [Gaddis 2008]
- 0.0495 mM for 2-([benzyl(ethyl)amino]methyl)-6-iodo-4-methylphenol (pH 8.0, 37°C); Bacillus anthracis [Chiu 2009]
- 0.05 mM for (5Z)-5-[[5-(4-fluorophenyl)furan-2-yl]methylidene]-3-prop-2-en-1-yl-2-thioxo-1,3-thiazolidin-4-one; Bacillus anthracis [Dalkas 2008]
- 0.05 mM for N'1-[(1E)-(2-hydroxyphenyl)methylidene]-N'4-[(1Z)-(2-hydroxyphenyl)methylidene]benzene-1,4-dicarbohydrazide; Bacillus anthracis [Dalkas 2008]
- 0.05 mM for N'1-[(1E)-(5-fluoro-2-hydroxyphenyl)methylidene]-N'4-[(1Z)-(5-fluoro-2-hydroxyphenyl)methylidene]benzene-1,4-dicarbohydrazide; Bacillus anthracis [Dalkas 2008]
- 0.07 mM for (9E)-N-[2-(2,4,5-trihydroxyphenyl)ethyl]octadec-9-enamide; Bacillus anthracis [Gaddis 2007]
- 0.08 mM for N'1,N'4-bis[(1E)-(2-hydroxy-5-methylphenyl)methylidene]benzene-1,4-dicarbohydrazide; Bacillus anthracis [Dalkas 2008]
- 0.09 mM for (2R)-2-[(4-fluoro-3-methylbenzene-1-sulfonyl)(2-methylpropyl)amino]-N-hydroxy-3-methylbutanamide (pH and temperature not specified in the publication); Bacillus anthracis [Maize 2015]
- 0.14 mM for [4-[(5Z)-5-(furan-2-ylmethylidene)-4-oxo-2-thioxo-1,3-thiazolidin-3-yl]phenyl]acetic acid; Bacillus anthracis [Dalkas 2008]
- 0.15 mM for (5Z)-5-[[5-(4-chlorophenyl)furan-2-yl]methylidene]-3-(furan-2-ylmethyl)-2-thioxo-1,3-thiazolidin-4-one; Bacillus anthracis [Dalkas 2008]
- 0.1537 mM for N,N'''-[(1R,3S)-4-(2-amino-1H-benzimidazol-7-yl)-6-hydroxycyclohexane-1,3-diyl]diguanidine; Bacillus anthracis [Dalkas 2008]
- 0.2 mM for 3,4-dihydroxy-N'-[(1Z)-(2-hydroxy-5-nitrophenyl)methylidene]benzohydrazide (DS-998); Bacillus anthracis [Dalkas 2008]
- 0.267 mM for (2R)-2-[(4-fluoro-3-methoxybenzene-1-sulfonyl)(2-methylpropyl)amino]-N-hydroxy-3-methylbutanamide (pH and temperature not specified in the publication); Bacillus anthracis [Maize 2015]
- 0.3 mM for (5Z)-3-(4-methoxyphenyl)-2-thioxo-5-([5-[3-(trifluoromethyl)phenyl]furan-2-yl]methylidene)-1,3-thiazolidin-4-one; Bacillus anthracis [Dalkas 2008]
- 0.95 mM for N-hydroxy-N2-[[3-(methoxymethyl)phenyl]sulfonyl]-N2-(2-methylpropyl)-D-valinamide (pH and temperature not specified in the publication); Bacillus anthracis [Maize 2015]

KM:
- 0.0016 mM for acetyl-Gly-Tyr-beta-Ala-Arg-Arg-Arg-Arg-Arg-Arg-Arg-Arg-Val-Leu-Arg-7-amido-4-methylcoumarin (copper-substituted enzyme, at pH 6.5 and 20°C); Bacillus anthracis [Young 2018]
- 0.0018 mM for AcG-Y-betaA-R-R-R-A-R-R-R-R-V-L-R-4-nitroanilide; Bacillus anthracis [Tonello 2003]
- 0.0019 mM for acetyl-Gly-Tyr-beta-Ala-Arg-Arg-Arg-Arg-Arg-Arg-Arg-Arg-Val-Leu-Arg-7-amido-4-methylcoumarin (copper-substituted enzyme, at pH 6.5 and 20°C); Bacillus anthracis [Young 2018]
- 0.0023 mM for acetyl-Gly-Tyr-beta-Ala-Arg-Arg-Arg-Arg-Arg-Arg-Arg-Arg-Val-Leu-Arg-4-nitroanilide (copper-substituted enzyme, at pH 6.5 and 20°C); Bacillus anthracis [Young 2018]
- 0.0023 mM for fluorescein-QRRKKVYPYPME (wild-type, pH 7.4, 37°C); Bacillus anthracis [Zakharova 2009]
- 0.0042 mM for acetyl-Gly-Tyr-beta-Ala-Arg-Arg-Arg-Arg-Arg-Arg-Arg-Arg-Val-Leu-Arg-4-nitroanilide (copper-substituted enzyme, at pH 6.5 and 20°C); Bacillus anthracis [Young 2018]
- 0.0086 mM for fluorescence resonance energy transfer peptide MAPKKide (in 20 mM HEPES, pH 7.4, at 25°C); Bacillus anthracis [Kuzmic 2006]
- 0.0095 mM for AcR-R-R-R-V-L-R-4-nitroanilide; Bacillus anthracis [Tonello 2003]
- 0.0174 mM for fluorescein-QRRKKVYPYPME (mutant E687D, pH 7.4, 37°C); Bacillus anthracis [Zakharova 2009]
- 0.03 mM for AcM-L-A-R-R-R-P-V-L-P-4-nitroanilide; Bacillus anthracis [Tonello 2003]
- 0.042 mM for fluorescein-QRRKKVYPYPME (mutant H690A, pH 7.4, 37°C); Bacillus anthracis [Zakharova 2009]
- 0.073 mM for acetyl-GYbetaARRRRRRRRVLR-4-nitroanilide (pH 7.4, 22°C, apoprotein reconstituted in presence of Zn2+); Bacillus anthracis [Lo 2014]
- 0.082 mM for AcR-R-R-R-V-L-R-4-methylcoumarin-7-amide; Bacillus anthracis [Tonello 2003]

kcat:
- 0.01 s-1 for fluorescein-QRRKKVYPYPME (mutant H690A, pH 7.4, 37°C); Bacillus anthracis [Zakharova 2009]
- 0.1 s-1 for fluorescein-QRRKKVYPYPME (mutant E687D, pH 7.4, 37°C); Bacillus anthracis [Zakharova 2009]
- 0.52 s-1 for fluorescein-QRRKKVYPYPME (wild-type, pH 7.4, 37°C); Bacillus anthracis [Zakharova 2009]
- 10.6 s-1 for acetyl-Gly-Tyr-beta-Ala-Arg-Arg-Arg-Arg-Arg-Arg-Arg-Arg-Val-Leu-Arg-4-nitroanilide (copper-substituted enzyme, at pH 6.5 and 20°C); Bacillus anthracis [Young 2018]
- 21.2 s-1 for acetyl-GYbetaARRRRRRRRVLR-4-nitroanilide (pH 7.4, 22°C, apoprotein reconstituted in presence of Cu2+); Bacillus anthracis [Lo 2014]
- 26.6 s-1 for acetyl-Gly-Tyr-beta-Ala-Arg-Arg-Arg-Arg-Arg-Arg-Arg-Arg-Val-Leu-Arg-4-nitroanilide (copper-substituted enzyme, at pH 6.5 and 20°C); Bacillus anthracis [Young 2018]
- 3.9 s-1 for acetyl-Gly-Tyr-beta-Ala-Arg-Arg-Arg-Arg-Arg-Arg-Arg-Arg-Val-Leu-Arg-7-amido-4-methylcoumarin (copper-substituted enzyme, at pH 6.5 and 20°C); Bacillus anthracis [Young 2018]
- 6.1 s-1 for acetyl-Gly-Tyr-beta-Ala-Arg-Arg-Arg-Arg-Arg-Arg-Arg-Arg-Val-Leu-Arg-7-amido-4-methylcoumarin (copper-substituted enzyme, at pH 6.5 and 20°C); Bacillus anthracis [Young 2018]

kcat/KM:
- 0.000025 mM-1 s-1 for Mca-KKPTPIQLN-Dnp (in 0.1 M HEPES, pH 7.4 at 37°C); Bacillus anthracis [Li 2011]
- 0.0013 mM-1 s-1 for Mca-KKVYPYPMEK-Dnp (in 0.1 M HEPES, pH 7.4 at 37°C); Bacillus anthracis [Li 2011]
- 0.0023 mM-1 s-1 for Mca-KKWLMYPLEK-Dnp (in 0.1 M HEPES, pH 7.4 at 37°C); Bacillus anthracis [Li 2011]
- 2070 mM-1 s-1 for acetyl-Gly-Tyr-beta-Ala-Arg-Arg-Arg-Arg-Arg-Arg-Arg-Arg-Val-Leu-Arg-7-amido-4-methylcoumarin (copper-substituted enzyme, at pH 6.5 and 20°C); Bacillus anthracis [Young 2018]
- 2900 mM-1 s-1 for acetyl-GYbetaARRRRRRRRVLR-4-nitroanilide (pH 7.4, 22°C, apoprotein reconstituted in presence of Zn2+); Bacillus anthracis [Lo 2014]
- 3810 mM-1 s-1 for acetyl-Gly-Tyr-beta-Ala-Arg-Arg-Arg-Arg-Arg-Arg-Arg-Arg-Val-Leu-Arg-7-amido-4-methylcoumarin (copper-substituted enzyme, at pH 6.5 and 20°C); Bacillus anthracis [Young 2018]
- 4660 mM-1 s-1 for acetyl-Gly-Tyr-beta-Ala-Arg-Arg-Arg-Arg-Arg-Arg-Arg-Arg-Val-Leu-Arg-4-nitroanilide (copper-substituted enzyme, at pH 6.5 and 20°C); Bacillus anthracis [Young 2018]
- 6360 mM-1 s-1 for acetyl-Gly-Tyr-beta-Ala-Arg-Arg-Arg-Arg-Arg-Arg-Arg-Arg-Val-Leu-Arg-4-nitroanilide (copper-substituted enzyme, at pH 6.5 and 20°C); Bacillus anthracis [Young 2018]

Enzyme: EC 3.4.24.83: anthrax lethal factor endopeptidase.

References:
[Tonello 2003] Tonello, F.; Ascenzi, P.; Montecucco, C. The metalloproteolytic activity of the anthrax lethal factor is substrate-inhibited (2003), J. Biol. Chem., 278, 40075-40078.
[Moayeri 2008] Moayeri, M.; Robinson, T.M.; Leppla, S.H.; Karginov, V.A. In vivo efficacy of beta-cyclodextrin derivatives against anthrax lethal toxin (2008), Antimicrob. Agents Chemother., 52, 2239-2241.
[Gaddis 2007] Gaddis, B.D.; Avramova, L.V.; Chmielewski, J. Inhibitors of anthrax lethal factor (2007), Bioorg. Med. Chem. Lett., 17, 4575-4578.
[Kuzmic 2006] Kuzmic, P.; Cregar, L.; Millis, S.Z.; Goldman, M. Mixed-type noncompetitive inhibition of anthrax lethal factor protease by aminoglycosides (2006), FEBS J., 273, 3054-3062.
[Schepetkin 2006] Schepetkin, I.A.; Khlebnikov, A.I.; Kirpotina, L.N.; Quinn, M.T. Novel small-molecule inhibitors of anthrax lethal factor identified by high-throughput screening (2006), J. Med. Chem., 49, 5232-5244.
[Dalkas 2008] Dalkas, G.A.; Papakyriakou, A.; Vlamis-Gardikas, A.; Spyroulias, G.A. Low molecular weight inhibitors of the protease anthrax lethal factor (2008), Mini Rev. Med. Chem., 8, 290-306.
[Fink 2008] Fink, S.L.; Bergsbaken, T.; Cookson, B.T. Anthrax lethal toxin and Salmonella elicit the common cell death pathway of caspase-1-dependent pyroptosis via distinct mechanisms (2008), Proc. Natl. Acad. Sci. USA, 105, 4312-4317.
[Gaddis 2008] Gaddis, B.D.; Rubert Perez, C.M.; Chmielewski, J. Inhibitors of anthrax lethal factor based upon N-oleoyldopamine (2008), Bioorg. Med. Chem. Lett., 18, 2467-2470.
[deCathelineau 2009] deCathelineau, A.M.; Bokoch, G.M. Inactivation of rho GTPases by statins attenuates anthrax lethal toxin activity (2009), Infect. Immun., 77, 348-359.
[Zakharova 2009] Zakharova, M.Y.; Kuznetsov, N.A.; Dubiley, S.A.; Kozyr, A.V.; Fedorova, O.S.; Chudakov, D.M.; Knorre, D.G.; Shemyakin, I.G.; Gabibov, A.G.; Kolesnikov, A.V. Substrate recognition of anthrax lethal factor examined by combinatorial and pre-steady-state kinetic approaches (2009), J. Biol. Chem., 284, 17902-17913.
[Chiu 2009] Chiu, T.L.; Solberg, J.; Patil, S.; Geders, T.W.; Zhang, X.; Rangarajan, S.; Francis, R.; Finzel, B.C.; Walters, M.A.; Hook, D.J.; Amin, E.A. Identification of novel non-hydroxamate anthrax toxin lethal factor inhibitors by topomeric searching, docking and scoring, and in vitro screening (2009), J. Chem. Inf. Model., 49, 2726-2734.
[Li 2011] Li, F.; Terzyan, S.; Tang, J. Subsite specificity of anthrax lethal factor and its implications for inhibitor development (2011), Biochem. Biophys. Res. Commun., 407, 400-405.
[Maize 2014] Maize, K.; Kurbanov, E.; De La Mora-Rey, T.; Geders, T.; Hwang, D.; Walters, M.; Johnson, R.; Amin, E.; Finzel, B. Anthrax toxin lethal factor domain 3 is highly mobile and responsive to ligand binding (2014), Acta Crystallogr. Sect. D, 70, 2813-2822.
[Moayeri 2013] Moayeri, M.; Crown, D.; Jiao, G.; Kim, S.; Johnson, A.; Leysath, C.; Leppla, S. Small-molecule inhibitors of lethal factor protease activity protect against anthrax infection (2013), Antimicrob. Agents Chemother., 57, 4139-4145.
[Lo 2014] Lo, S.; Säbel, C.; Webb, M.; Walsby, C.; Siemann, S. High metal substitution tolerance of anthrax lethal factor and characterization of its active copper-substituted analogue (2014), J. Inorg. Biochem., 140, 12-22.
[Lo 2015] Lo, S.Y.; Saebel, C.E.; Mapletoft, J.P.J.; Siemann, S. Influence of chemical denaturants on the activity, fold and zinc status of anthrax lethal factor (2015), Biochem. Biophys. Rep., 1, 68-77 .
[Goldberg 2016] Goldberg, A.B.; Turk, B.E. Inhibitors of the metalloproteinase anthrax lethal factor (2016), Curr. Top. Med. Chem., 16, 2350-2358 .
[Maize 2015] Maize, K.M.; Kurbanov, E.K.; Johnson, R.L.; Amin, E.A.; Finzel, B.C. Ligand-induced expansion of the S1 site in the anthrax toxin lethal factor (2015), FEBS Lett., 589, 3836-3841 .
[Young 2018] Young, C.J.; Richard, K.; Beruar, A.; Lo, S.Y.; Siemann, S. An investigation of the pH dependence of copper-substituted anthrax lethal factor and its mechanistic implications (2018), J. Inorg. Biochem., 182, 1-8 .
[Kong 2015] Kong, Q.; Song, Y.; Mu, M.; Han, X.; Si, C.; Li, F. Effects of metalloprotease anthrax lethal factor on its peptide-based inhibitor R9LF-1 (2015), Mol. Cell. Biochem., 406, 293-299 .